One subsystem of Salb-GEM, a genome-scale metabolic model of Streptomyces albus J1074: 1 reaction and 9 genes.
The model file names no subsystems; reactions are grouped by the subsystem or pathway that their identifiers have in BiGG, VMH, KEGG or MetaCyc, so a group may be only a fragment of its pathway.

1. ornithine transport via ABC system, EC 3.6.3.21
   ATP [cytoplasm] + H2O [cytoplasm] + Ornithine [extracellular] → ADP [cytoplasm] + H+ [cytoplasm] + Ornithine [cytoplasm] + Phosphate [cytoplasm]
   Genes: XNR_0501 or XNR_1082 or XNR_1541 or XNR_1734 or XNR_5081 or (XNR_5288 and XNR_1732 and XNR_1733 and XNR_1731)
   Note: Included by getModelFromHomology

Genes: XNR_0501, XNR_1082, XNR_1541, XNR_1734, XNR_5081, XNR_5288, XNR_1732, XNR_1733, XNR_1731

Subsystem: ORN transport